Organism: Homo sapiens
Source: PhosphoSitePlus regulatory sites

Modified sites with a known effect (5):
- S552 phosphorylation: IAEPMRRsVSEAALA | function: intracellular localization | process: signaling pathway regulation | note: induces lipolysis | PMID 22493722
- S853 phosphorylation: IAEPMRRsVSEAALA | function: enzymatic activity, induced | PMID 19018281
- S855 phosphorylation: EPMRRSVsEAALAQP | function: molecular association, regulation; enzymatic activity, induced | protein binding: FABP4 (induced) | PMID 17785468; 19018281
- S950 phosphorylation: EGFHPRRsSQGATQM | domain Abhydrolase_3 | function: molecular association, regulation; enzymatic activity, induced | protein binding: FABP4 (induced) | PMID 17785468; 19018281
- S951 phosphorylation: GFHPRRSsQGATQMP | domain Abhydrolase_3 | function: molecular association, regulation; enzymatic activity, induced | protein binding: FABP4 (induced) | PMID 17785468; 19018281

Protein: LIPE (lipase E, hormone sensitive type)
Protein type: EC 3.1.1.79; Lipase
UniProt: Q05469
